An enzyme

[Reaction]
  2 6,7-dimethyl-8-(1-D-ribityl)lumazine = riboflavin + 4-(1-D-ribitylamino)-5-amino-2,6-dihydroxypyrimidine

[Reactions in KEGG]
  2 6,7-Dimethyl-8-(D-ribityl)lumazine <=> Riboflavin + 5-Amino-6-(1-D-ribitylamino)uracil (R00066)

[Substrates]
  6,7-dimethyl-8-(1-D-ribityl)lumazine

[Products]
  riboflavin; 4-(1-D-ribitylamino)-5-amino-2,6-dihydroxypyrimidine

[Pathways]
  Riboflavin metabolism (map00740)
  Metabolic pathways (map01100)
  Biosynthesis of secondary metabolites (map01110)

Name of this enzyme: riboflavin synthase
EC 2.5.1.9
Class: Transferases > Transferring alkyl or aryl groups, other than methyl groups > Transferring alkyl or aryl groups, other than methyl groups (only sub-subclass identified to date)
Systematic name: 6,7-dimethyl-8-(1-D-ribityl)lumazine:6,7-dimethyl-8-(1-D-ribityl)lumazine 2,3-butanediyltransferase
Also called: heavy riboflavin synthase; light riboflavin synthase; riboflavin synthetase; riboflavine synthase; riboflavine synthetase

[Comment]
  A flavoprotein (riboflavin).

[Orthologs]
  riboflavin synthase (ribE, RIB5, K00793): budding yeast RIB5; Arabidopsis AT2G20690; E. coli ribC

[History]
  EC 2.5.1.9 created 1972

[References]
  PLAUT GW. Studies on the nature of the enzymic conversion of 6,7-dimethyl-8-ribityllumazine to riboflavin. J Biol Chem 238:2225-43 (1963) PMID:13944007
  Plaut et al. Riboflavin synthetase. Methods Enzymol 18B:527-538 (1971)
  WACKER H et al. 4-(1'-D-RIBITYLAMINO)-5-AMINO-2,6-DIHYDROXYPYRIMIDINE, THE SECOND PRODUCT OF THE RIBOFLAVIN SYNTHETASE REACTION. J Biol Chem 239:3493-7 (1964) PMID:14245407
